1,2-di-(9Z,12Z-octadecadienoyl)-sn-glycero-3-phospho-N-methylethanolamine (cpd39776) in ModelSEED biochemistry

formula C42H76NO8P, charge 0; SMILES CCCCC/C=C\C/C=C\CCCCCCCC(=O)OC[C@H](COP(=O)([O-])OCC[NH2+]C)OC(=O)CCCCCCC/C=C\C/C=C\CCCCC; InChIKey OTAOWKWQWVDLPA-OZPUJIEZSA-N

Synonyms: PMME (18:2(Z,12Z)/18:2(Z,12Z)) zwitterion

ChEBI 189848

Formed in:
- S-Adenosyl-L-methionine + 1,2-(9Z,12Z-octadecadienoyl)-sn-glycero-3-phosphoethanolamine <=> S-Adenosyl-homocysteine + H+ + 1,2-di-(9Z,12Z-octadecadienoyl)-sn-glycero-3-phospho-N-methylethanolamine (rxn56983)
Consumed in:
- S-Adenosyl-L-methionine + 1,2-di-(9Z,12Z-octadecadienoyl)-sn-glycero-3-phospho-N-methylethanolamine <=> S-Adenosyl-homocysteine + H+ + 1,2-di-(9Z,12Z-octadecadienoyl)-sn-glycero-3-phospho-N,N-dimethylethanolamine (rxn56984)